Regulon: NagR regulon
Organism: Leuconostoc mesenteroides subsp. mesenteroides ATCC 8293
Source: RegPrecise 3
Regulator type: Transcription factor
Size: 4 genes in 2 operons
Method: comparative genomics reconstruction; positions are relative to the first gene's start codon
Biological process: N-acetylglucosamine utilization
Effector: N-acetylglucosamine-6-phosphate
Regulator family: GntR/Others
Regulator locus tag: LEUM_0426
Regulog: NagR - Lactobacillaceae

Regulated operons:
Operon nagB-pgi
  Sites: ATATTGGTATAGACCAAAAC at -50 (score 5.4); AAAACGGTATAGACCAATTT at -35 (score 5.8)
  nagB (LEUM_0354): Glucosamine-6-phosphate deaminase (EC 3.5.99.6)
  pgi (LEUM_0355): Glucose-6-phosphate isomerase (EC 5.3.1.9)
Operon nagA-nagR
  Site: TAATAGGTCTAGACCAATTA at -82 (score 5.8)
  nagA (LEUM_0425): N-acetylglucosamine-6-phosphate deacetylase (EC 3.5.1.25)
  nagR (LEUM_0426): Transcriptional regulator of N-Acetylglucosamine utilization, GntR family
